glucose degradation (oxidative) (MetaCyc pathway; reactions matched in BKMS-react)

- phosphogluconate 2-dehydrogenase (EC 1.1.1.43): 6-phospho-D-gluconate + NADP+ = 6-phospho-2-dehydro-D-gluconate + NADPH + H+
   note: NAD+ (see R02032); natural substrates
   ids: KEGG R02034; MetaCyc 1.1.1.43-RXN; SABIO-RK 490; BRENDA BR29306
- phosphogluconate 2-dehydrogenase (EC 1.1.1.43): 6-phospho-D-gluconate + NAD+ = 6-phospho-2-dehydro-D-gluconate + NADH + H+
   note: NADP+ (see R02034); natural substrates
   ids: KEGG R02032; MetaCyc 1.1.1.43-RXN_WOP; SABIO-RK 567; BRENDA BR29306_WOP
- gluconate 2-dehydrogenase (acceptor) (EC 1.1.99.3); D-lactate dehydrogenase (acceptor) (EC 1.1.99.6): D-gluconate + acceptor = 2-dehydro-D-gluconate + reduced acceptor
   note: natural substrates, generic
   ids: KEGG R01742; MetaCyc GLUCONATE-2-DEHYDROGENASE-RXN; BRENDA BR36752
- glucose 1-dehydrogenase (PQQ, quinone) (EC 1.1.5.2) [Escherichia coli K-12 gcd]; glucose 1-dehydrogenase (FAD, quinone) (EC 1.1.5.9): D-glucose + ubiquinone = D-glucono-1,5-lactone + ubiquinol
   note: natural substrates
   ids: KEGG R06620; MetaCyc RXN0-6373; BRENDA BR47599,BS370875,BS439425
- dehydrogluconokinase (EC 2.7.1.13); 2-dehydro-3-deoxygluconokinase (EC 2.7.1.45) [Escherichia coli K-12 kdgK; Bacillus subtilis subsp. subtilis str. 168 kdgK]: ATP + 2-dehydro-D-gluconate = ADP + 6-phospho-2-dehydro-D-gluconate
   note: natural substrates
   ids: KEGG R02658; MetaCyc DEHYDOGLUCONOKINASE-RXN; SABIO-RK 2554; BRENDA BR47742
- gluconolactonase (EC 3.1.1.17) [Homo sapiens RGN; Mus musculus Rgn]; dihydrocoumarin hydrolase (EC 3.1.1.35): D-glucono-1,5-lactone + H2O = D-gluconate
   note: natural substrates
   ids: KEGG R01519; MetaCyc GLUCONOLACT-RXN; BRENDA BR10647
Gene names in square brackets are Swiss-Prot proteins with that EC number.